Probable fimbrial chaperone YadV (yadV, b0140, UniProt P33128)

Organism: Escherichia coli K-12 MG1655
General function: pilus organization
Specific function: Part of the yadCKLM-htrE-yadVN fimbrial operon. Could contribute to adhesion to various surfaces in specific environmental niches.

Gene Ontology:
Function: cell wall organization; chaperone-mediated protein folding; outer membrane-bounded periplasmic space; pilus organization; protein binding involved in protein folding